Thiamine diphosphate biosynthesis in Lysinibacillus sphaericus (strain C3-41)

Class: Cofactor biosynthesis

Member: Probable tRNA sulfurtransferase, gene thiI (Bsph_4151), UniProt B1HX36, EC 2.8.1.4
  [ThiI sulfur-carrier protein]-S-sulfanyl-L-cysteine + a uridine in tRNA + 2 reduced [2Fe-2S]-[ferredoxin] + ATP + H(+) = [ThiI sulfur-carrier protein]-L-cysteine + a 4-thiouridine in tRNA + 2 oxidized [2Fe-2S]-[ferredoxin] + AMP + diphosphate [RHEA:24176]
  [ThiS sulfur-carrier protein]-C-terminal Gly-Gly-AMP + S-sulfanyl-L-cysteinyl-[cysteine desulfurase] + AH2 = [ThiS sulfur-carrier protein]-C-terminal-Gly-aminoethanethioate + L-cysteinyl-[cysteine desulfurase] + A + AMP + 2 H(+) [RHEA:43340]
  Location: Cytoplasm
  Evidence for the pathway: by sequence model

Sub-pathway: 4-methyl-5-(2-phosphoethyl)-thiazole from 5-(2-hydroxyethyl)-4-methylthiazole
Step 1 of 1: Hydroxyethylthiazole kinase, gene thiM (Bsph_4147), UniProt B1HX32, EC 2.7.1.50
  5-(2-hydroxyethyl)-4-methylthiazole + ATP = 4-methyl-5-(2-phosphooxyethyl)-thiazole + ADP + H(+) [RHEA:24212]
  Cofactors: Mg(2+)
  Function: Catalyzes the phosphorylation of the hydroxyl group of 4-methyl-5-beta-hydroxyethylthiazole (THZ).
  Evidence for the pathway: by sequence model

Sub-pathway: thiamine phosphate from 4-amino-2-methyl-5-diphosphomethylpyrimidine and 4-methyl-5-(2-phosphoethyl)-thiazole
Step 1 of 1: Thiamine-phosphate synthase, gene thiE (Bsph_4149), UniProt B1HX34, EC 2.5.1.3
  2-[(2R,5Z)-2-carboxy-4-methylthiazol-5(2H)-ylidene]ethyl phosphate + 4-amino-2-methyl-5-(diphosphooxymethyl)pyrimidine + 2 H(+) = thiamine phosphate + CO2 + diphosphate [RHEA:47844]
  2-(2-carboxy-4-methylthiazol-5-yl)ethyl phosphate + 4-amino-2-methyl-5-(diphosphooxymethyl)pyrimidine + 2 H(+) = thiamine phosphate + CO2 + diphosphate [RHEA:47848]
  4-methyl-5-(2-phosphooxyethyl)-thiazole + 4-amino-2-methyl-5-(diphosphooxymethyl)pyrimidine + H(+) = thiamine phosphate + diphosphate [RHEA:22328]
  Cofactors: Mg(2+)
  Function: Condenses 4-methyl-5-(beta-hydroxyethyl)thiazole monophosphate (THZ-P) and 2-methyl-4-amino-5-hydroxymethyl pyrimidine pyrophosphate (HMP-PP) to form thiamine monophosphate (TMP).
  Evidence for the pathway: by sequence model
